Predicted PHS degradation pathway
Phytosphingosine degradation pathway includes fatty acid α-oxidation reactions in the endoplasmic reticulum. Takuya Kitamura, et al. Proc Natl Acad Sci U S A. 2017 Mar 28;114(13):E2616-E2623. PMC5380038, SF5

Predicted PHS degradation pathway. The PHS degradation pathway depicted in was updated to consider the results of –. Dashed lines represent minor metabolic routes. Pink arrows represent usually minor routes that are major routes in Aldh3a2-deficient cells. GSL, glycosphingolipid.

Candidate Homo sapiens genes, from OCR of the figure and alias matching: CERS2, SGPL1, CERS3, CERS6, CERS1, SPHK2, UGCG, CERS4, CERS5, GLI3, ALDH3A2, HACL1, SGPP1, SGPP2
